A KEGG ortholog group

## Pathways
- Complement and coagulation cascades (map04610)
- Pertussis (map05133)

## Diseases
- Complement regulatory protein defects (H00106)
- Hereditary angioedema (H01006)

## Functional classification
- KEGG Orthology (KO) > Brite Hierarchies > Protein families: metabolism > Peptidases and inhibitors
- KEGG Orthology (KO) > Brite Hierarchies > Protein families: signaling and cellular processes > Exosome
- Peptidases and inhibitors > Peptidase inhibitors > Family I4: serpin family
- Exosome > Exosomal proteins > Exosomal proteins of other body fluids (saliva and urine)

Name of this ortholog: C1 inhibitor
KEGG ortholog K04001
Symbol: SERPING1, C1INH

## Genes in model organisms
- Homo sapiens (human): SERPING1
- Mus musculus (house mouse): Serping1
- Rattus norvegicus (rat): Serping1
- Danio rerio (zebrafish): serping1

## Cross-references
- GO: 0004867

## References
- Aulak KS et al. Chymotrypsin inhibitory activity of normal C1-inhibitor and a P1 Arg to His mutant: evidence for the presence of overlapping reactive centers. Protein Sci 2:727-32 (1993) PMID:8495195
- Que BG and Petra PH. Isolation and analysis of a cDNA coding for human C1 inhibitor. Biochem Biophys Res Commun 137:620-5 (1986) PMID:3488058
